xylonate dehydratase
KEGG ortholog K22396
Symbol: yjhG, yagF
EC: 4.2.1.82

[Reactions catalysed]
- D-Xylonate <=> 2-Dehydro-3-deoxy-D-xylonate + H2O (R02429)

[Pathways]
- Pentose and glucuronate interconversions (map00040)
- Metabolic pathways (map01100)

[Functional classification]
- Enzymes > 4. Lyases > 4.2  Carbon-oxygen lyases > 4.2.1  Hydro-lyases > 4.2.1.82  xylonate dehydratase

[Genes in model organisms]
- Escherichia coli K-12 MG1655: yagF, yjhG

[Cross-references]
- COG: COG0129
- GO: 0050401

[References]
- Liu H et al. Biosynthesis of ethylene glycol in Escherichia coli. Appl Microbiol Biotechnol 97:3409-17 (2013) PMID:23233208
